Syt11 (MGI:MGI:1859547)
GO-CAM causal activity model. Organism: Mus musculus.

Other statements:
- Syt11 (located in plasma membrane) [PMID 11171101]